MNXR167944: reaction in the MetaNetX namespace

Reaction: 1-decanoyl-sn-glycero-3-phosphate + H(+) + choline = 1-decanoyl-sn-glycero-3-phosphocholine + H2O
Mass and charge balanced.

The same reaction in each source database:
- Rhea 41131: 1-decanoyl-sn-glycero-3-phosphocholine + H2O = 1-decanoyl-sn-glycero-3-phosphate + choline + H(+)
